chloromethyl methyl ether
Chrysemys picta, Comparative Toxicogenomics Database, MeSH C073317

Interactions in context:
- chloromethyl methyl ether binds to and results in increased activity of ESR1 protein (PMID 33049310)
